Glycogen biosynthesis in Thermus caldophilus

Class: Glycan biosynthesis

Member: Glycogen synthase, gene glgA, UniProt P58395, EC 2.4.1.21
  [(1->4)-alpha-D-glucosyl](n) + ADP-alpha-D-glucose = [(1->4)-alpha-D-glucosyl](n+1) + ADP + H(+) [RHEA:18189]
  Function: Synthesizes alpha-1,4-glucan chains using ADP-glucose.
  Evidence for the pathway: by sequence model
Member: Glucose-1-phosphate adenylyltransferase, gene glgC, UniProt O52049, EC 2.7.7.27
  alpha-D-glucose 1-phosphate + ATP + H(+) = ADP-alpha-D-glucose + diphosphate [RHEA:12120]
  Function: Involved in the biosynthesis of ADP-glucose, a building block required for the elongation reactions to produce glycogen. Catalyzes the reaction between ATP and alpha-D-glucose 1-phosphate (G1P) to produce pyrophosphate and ADP-Glc.
  Evidence for the pathway: by sequence model
